Phosphatidylserine decarboxylase proenzyme (PISD, UniProt Q9UG56)

Organism: Homo sapiens
EC: 4.1.1.65

Reactions catalysed
PS(16:0/16:0) => PE(16:0/16:0)